MNXR137496: Elongation-1-for-keto-meroacid-2

Reaction: cis-19-C42oyl-ACP + 10 CO2 + 10 NADP(+) + 10 ACP + 10 NAD(+) + 10 H2O = 10 NADH + cis-19-docosanoyl-ACP + 10 Malonyl-acyl-carrierprotein- + 10 NADPH
Not balanced or not checked.
Compounds:
- cis-19-C42oyl-ACP (MNXM10971; seedM:cpd16922)
- CO2 (MNXM13; chebi:16526), CO2, charge 0, SMILES O=C=O
- NADP(+) (MNXM5; chebi:58349), C21H25N7O17P3, charge -3, SMILES NC(=O)C1=CC=C[N+]([C@@H]2O[C@H](COP(=O)([O-])OP(=O)([O-])OC[C@H]3O[C@@H](N4C=NC5=C4N=CN=C5N)[C@H](OP(=O)([O-])[O-])[C@@H]3O)[C@@H](O)[C@H]2O)=C1
- ACP (MNXM740696; seedM:cpd11493)
- NAD(+) (MNXM8; chebi:57540), C21H26N7O14P2, charge -1, SMILES NC(=O)C1=CC=C[N+]([C@@H]2O[C@H](COP(=O)([O-])OP(=O)([O-])OC[C@H]3O[C@@H](N4C=NC5=C4N=CN=C5N)[C@H](O)[C@@H]3O)[C@@H](O)[C@H]2O)=C1
- H2O (WATER; mnx:WATER), H2O, charge 0, SMILES [H]O[H]
- NADH (MNXM10; chebi:57945), C21H27N7O14P2, charge -2, SMILES NC(=O)C1=CN([C@@H]2O[C@H](COP(=O)([O-])OP(=O)([O-])OC[C@H]3O[C@@H](N4C=NC5=C4N=CN=C5N)[C@H](O)[C@@H]3O)[C@@H](O)[C@H]2O)C=CC1
- cis-19-docosanoyl-ACP (MNXM7182; seedM:cpd16911)
- Malonyl-acyl-carrierprotein- (MNXM731940; seedM:cpd11492)
- NADPH (MNXM738702; chebi:57783), C21H26N7O17P3, charge -4, SMILES NC(=O)C1=CN([C@@H]2O[C@H](COP(=O)([O-])OP(=O)([O-])OC[C@H]3O[C@@H](N4C=NC5=C4N=CN=C5N)[C@H](OP(=O)([O-])[O-])[C@@H]3O)[C@@H](O)[C@H]2O)C=CC1

The same reaction in each source database:
- ModelSEED rxn13453 (Elongation-1-for-keto-meroacid-2; EL1KMER2): 10 NADH + 10 NADPH + 20 H+ + 10 Malonyl-acyl-carrierprotein- + cis-19-docosanoyl-ACP = 10 H2O + 10 NAD + 10 NADP + 10 CO2 + 10 ACP + cis-19-C42oyl-ACP
